glucose-1,6-bisphosphate
Homo sapiens, Comparative Toxicogenomics Database, MeSH C016473

Effects on cell and tissue processes:
- [[Plasticizers co-treated with Cosmetics co-treated with Flame Retardants co-treated with perfluorooctanoic acid co-treated with Phytoestrogens] affects glucose metabolic process] which affects the abundance of glucose-1,6-bisphosphate, in MCF-7 Cells (PMID 33325755)
